Pathway: dUMP biosynthesis
Organism: Bordetella bronchiseptica (strain ATCC BAA-588 / NCTC 13252 / RB50) (Alcaligenes bronchisepticus)

Class: Pyrimidine metabolism

Sub-pathway: dUMP from dCTP (dUTP route)
Step 1 of 2: dCTP deaminase, gene dcd (BB0845), UniProt Q7WP40, EC 3.5.4.13
  dCTP + H2O + H(+) = dUTP + NH4(+) [RHEA:22680]
  Function: Catalyzes the deamination of dCTP to dUTP.
  Evidence for the pathway: by sequence model
Step 2 of 2: Deoxyuridine 5'-triphosphate nucleotidohydrolase, gene dut (BB2164), UniProt Q7WKE3, EC 3.6.1.23
  dUTP + H2O = dUMP + diphosphate + H(+) [RHEA:10248]
  Cofactors: Mg(2+)
  Function: This enzyme is involved in nucleotide metabolism: it produces dUMP, the immediate precursor of thymidine nucleotides and it decreases the intracellular concentration of dUTP so that uracil cannot be incorporated into DNA.
  Evidence for the pathway: by sequence model
